Regulon: CodY regulon
Species: Anoxybacillus flavithermus WK1
Database: RegPrecise 3
Biological process: Amino acid metabolism
Effector: Guanosine triphosphate; Branched-chain amino acids
Regulator family: CodY
Regulator locus tag: Aflv_1745
Regulog: CodY - Bacillales
Regulator type: Transcription factor
Size: 65 genes in 38 operons
Method: comparative genomics reconstruction; positions are relative to the first gene's start codon

Regulated operons:
Operon gltO
  Site: ATTTTTCTGACAATT at -140 (score 4.9)
  gltO (Aflv_1459): Proton/sodium-glutamate symport protein
Operon acsA
  Site: AATTTTTTAAAAATT at -77 (score 5.1)
  acsA (Aflv_0462): Acetyl-coenzyme A synthetase (EC 6.2.1.1)
Operon yqjP
  Sites: TATTTTCTGAATTTT at -117 (score 4.6); AATTTTTTAATAAAT at -108 (score 4.4)
  yqjP (Aflv_0983): Zinc metallohydrolase, metallo-beta-lactamase family (EC 3.5.2.6)
Operon glnH-glnP-glnQ
  Site: TATTTTTATAAAATT at -122 (score 4.7)
  glnH (Aflv_2792): Glutamine ABC transporter, periplasmic glutamine-binding protein (TC 3.A.1.3.2)
  glnP (Aflv_2791): Glutamine transport system permease protein GlnP (TC 3.A.1.3.2)
  glnQ (Aflv_2790): Glutamine transport ATP-binding protein GlnQ (TC 3.A.1.3.2)
Operon appD-appF-appA-appB-appC
  Sites: AATTTTTTGAATTTT at -48 (score 4.7); TATTTTTTTAATATT at -26 (score 4.5)
  appD (Aflv_0356): Oligopeptide transport ATP-binding protein (TC 3.A.1.5.1)
  appF (Aflv_0357): Oligopeptide transport ATP-binding protein (TC 3.A.1.5.1)
  appA (Aflv_0358): Oligopeptide-binding ABC transporter, periplasmic substrate-binding component (TC 3.A.1.5.2)
  appB (Aflv_0359): Oligopeptide transport system permease protein (TC 3.A.1.5.2)
  appC (Aflv_0360): Oligopeptide transport system permease protein (TC 3.A.1.5.2)
Operon azlC-azlD
  Site: AATTTTATGAAAATA at -29 (score 4.9)
  azlC (Aflv_2051): Branched-chain amino acid permease (azaleucine resistance)
  azlD (Aflv_2052): Branched-chain amino acid transport protein
Operon glnR-glnA
  Site: AATTTTCAGAAAAAA at -100 (score 4.9)
  glnR (Aflv_1508): Transcriptional regulator of nitrogen excess response, MerR family
  glnA (Aflv_1507): Glutamine synthetase type I (EC 6.3.1.2)
Operon Aflv_2134
  Site: AATTTTCTAACATTT at -142 (score 4.6)
  Aflv_2134: Uncharacterized membrane protein
Operon yppF
  Site: AATTTTTTGAATTTA at -68 (score 4.4)
  yppF (Aflv_1145): Hypothetical protein
Operon glnA2
  Site: AAAATACAGAAAATT at -102 (score 4.4)
  glnA2 (Aflv_1403): Glutamine synthetase type I (EC 6.3.1.2)
Operon lcfA
  Site: AAATTTCAGAAAATA at -56 (score 4.8)
  lcfA (Aflv_0564): Long-chain-fatty-acid--CoA ligase (EC 6.2.1.3)
Operon ykzI-suhB
  Site: AATTTTCAGAAAAAA at -39 (score 4.9)
  ykzI (Aflv_1883): Hypothetical protein
  suhB (Aflv_1882): Inositol-1-monophosphatase (EC 3.1.3.25)
Operon kinE
  Site: AATTTTCGGAATATT at -83 (score 4.8)
  kinE (Aflv_2006): Sporulation kinase E
Operon metA
  Site: AATTTTCTAAAAATT at -51 (score 5.3)
  metA (Aflv_1464): Homoserine O-succinyltransferase (EC 2.3.1.46)
Operon hpr
  Site: ATTTATTAAAAAATT at -87 (score 4.4)
  hpr (Aflv_2290): Transcriptional repressor of sporulation and extracellular protein, MarR family
Operon hom-thrC-thrB
  Site: TTTTTTTAGAAAATT at -88 (score 4.7)
  hom (Aflv_2414): Homoserine dehydrogenase (EC 1.1.1.3)
  thrC (Aflv_2413): Threonine synthase (EC 4.2.3.1)
  thrB (Aflv_2412): Homoserine kinase (EC 2.7.1.39)
Operon dat
  Sites: AATAATCAAAAAATT at -136 (score 4.8); AATTTTCAAATAAAT at -79 (score 4.7)
  dat (Aflv_0590): Branched-chain amino acid aminotransferase (EC 2.6.1.42)
Operon liuR-Aflv_1280-Aflv_1281
  Site: AAAATTCAGAAAATT at -25 (score 4.9)
  liuR (Aflv_1279): Predicted transcriptional regulator LiuR of leucine degradation pathway, MerR family
  Aflv_1280: Long-chain-fatty-acid--CoA ligase (EC 6.2.1.3)
  Aflv_1281: Acyl-CoA dehydrogenase (EC 1.3.99.3)
Operon spo0A
  Site: TATTTTATGAAAAAT at -120 (score 4.6)
  spo0A (Aflv_0953): Stage 0 sporulation two-component response regulator (Spo0A)
Operon Aflv_1525-Aflv_1524
  Site: ATTTTTCAAAAAATT at -113 (score 5)
  Aflv_1525: 2-oxoglutarate oxidoreductase, alpha subunit (EC 1.2.7.3)
  Aflv_1524: 2-oxoglutarate oxidoreductase, beta subunit (EC 1.2.7.3)
Operon Aflv_2428
  Site: ATTTTTTAAAATATT at -166 (score 4.5)
  Aflv_2428: Sodium/proline symporter
Operon oppA-oppB-oppC-oppD-oppF
  Site: AAATGTTAGAAAATT at -102 (score 4.6)
  oppA (Aflv_2133): Oligopeptide ABC transporter, periplasmic oligopeptide-binding protein OppA (TC 3.A.1.5.1)
  oppB (Aflv_2132): Oligopeptide transport system permease protein OppB (TC 3.A.1.5.1)
  oppC (Aflv_2131): Oligopeptide transport system permease protein OppC (TC 3.A.1.5.1)
  oppD (Aflv_2130): Oligopeptide transport ATP-binding protein OppD (TC 3.A.1.5.1)
  oppF (Aflv_2129): Oligopeptide transport ATP-binding protein OppF (TC 3.A.1.5.1)
Operon yjcG-yjcF
  Site: TATTTTCCGAAAATT at -35 (score 4.7)
  yjcG (Aflv_2073): RNA ligase/cyclic nucleotide phosphodiesterase
  yjcF (Aflv_2074): GNAT family acetyltransferase YjcF
Operon ilvA
  Site: ATTTTTTAGAAAATT at -99 (score 5)
  ilvA (Aflv_1453): Threonine dehydratase biosynthetic (EC 4.3.1.19)
Operon lutP
  Site: AAATTTTTAAATATT at -121 (score 4.4)
  lutP (Aflv_2011): L-lactate permease
Operon lutR
  Site: AATATTTAAAAATTT at -60 (score 4.4)
  lutR (Aflv_2010): Transcriptional regulator of L-lactate utilization, GntR family
Operon serA
  Site: AATTATCAGAAATTT at -47 (score 4.8)
  serA (Aflv_1055): D-3-phosphoglycerate dehydrogenase (EC 1.1.1.95)
Operon acuA-acuB-acuC
  Site: AATTTTTAAAAAATT at -101 (score 5.1)
  acuA (Aflv_0461): Acetyltransferase AcuA, acetyl-CoA synthetase inhibitor
  acuB (Aflv_0460): Component of the acetoin degradation regulation pathway
  acuC (Aflv_0459): NAD-independent protein deacetylase AcuC
Operon spoVS
  Site: ATTTTTCTGAAAAAA at -116 (score 4.6)
  spoVS (Aflv_1527): Stage V sporulation protein required for dehydratation of the spore core and assembly of the coat (SpoVS)
Operon citZ-icd-mdh
  Site: AAAAGTCTGATAATT at -209 (score 4.3)
  citZ (Aflv_0504): Citrate synthase (si) (EC 2.3.3.1)
  icd (Aflv_0505): Isocitrate dehydrogenase [NADP] (EC 1.1.1.42)
  mdh (Aflv_0506): Malate dehydrogenase (EC 1.1.1.37)
Operon bacD
  Site: AATTTTCATATTATT at -238 (score 4.7)
  bacD (Aflv_0217): Alanine-anticapsin ligase BacD
Operon alaR-alaT
  Site: AATTGTGTGAAAATT at -32 (score 4.7)
  alaR (Aflv_2391): Transcriptional regulator of alanine metabolism, Lrp/AsnC family
  alaT (Aflv_2390): Aspartate aminotransferase (EC 2.6.1.1)
Operon serC
  Sites: TATTTTTTAAAAAAT at -91 (score 4.5); ATTTTTTAAAAAATT at -90 (score 4.7)
  serC (Aflv_2293): Phosphoserine aminotransferase (EC 2.6.1.52)
Operon adeC
  Site: AATTTTCAAAAAACA at -122 (score 4.6)
  adeC (Aflv_0257): Adenine deaminase (EC 3.5.4.2)
Operon pdaB
  Site: ATTTTTTAAAAAAAT at -92 (score 4.4)
  pdaB (Aflv_0145): Probable polysaccharide deacetylase
Operon ushA
  Site: AATTTTGTTATAATT at -50 (score 4.3)
  ushA (Aflv_2607): 5'-nucleotidase (EC 3.1.3.5)
Operon metI-metC
  Sites: ATTTTTCGGAAAATA at -228 (score 4.4); AAAAATCAGAAAATT at -200 (score 4.6)
  metI (Aflv_2067): Cystathionine gamma-synthase (EC 2.5.1.48)
  metC (Aflv_2066): Cystathionine beta-lyase (EC 4.4.1.8)
Operon yuiA-yuiB-yuiC
  Site: AATTATCTGAAAATT at -35 (score 5.2)
  yuiA (Aflv_2401): Conserved hypothetical protein
  yuiB (Aflv_2400): Hypothetical membrane protein
  yuiC (Aflv_2399): Cell wall-binding protein
